(4-((1-(3-fluorophenyl)methyl)-1H-indazol-5-ylamino)-5-methylpyrrolo(2,1-f)(1,2,4)triazin-6-yl)carbamic acid 3-morpholinylmethyl ester
Homo sapiens, Comparative Toxicogenomics Database, MeSH C545531

(4-((1-(3-fluorophenyl)methyl)-1H-indazol-5-ylamino)-5-methylpyrrolo(2,1-f)(1,2,4)triazin-6-yl)carbamic acid 3-morpholinylmethyl ester binds to protein:
- CD274 (PMID 39418845)

Effects on cell and tissue processes:
- [(4-((1-(3-fluorophenyl)methyl)-1H-indazol-5-ylamino)-5-methylpyrrolo(2,1-f)(1,2,4)triazin-6-yl)carbamic acid 3-morpholinylmethyl ester co-treated with palbociclib] results in decreased cell population proliferation, in Breast, Cell Line, Tumor (PMID 25221644)
- (4-((1-(3-fluorophenyl)methyl)-1H-indazol-5-ylamino)-5-methylpyrrolo(2,1-f)(1,2,4)triazin-6-yl)carbamic acid 3-morpholinylmethyl ester results in decreased cell population proliferation, in Breast, Cell Line, Tumor (PMID 25221644)
- (4-((1-(3-fluorophenyl)methyl)-1H-indazol-5-ylamino)-5-methylpyrrolo(2,1-f)(1,2,4)triazin-6-yl)carbamic acid 3-morpholinylmethyl ester results in decreased cellular metabolic process, in Hep G2 Cells (PMID 39418845)
- (4-((1-(3-fluorophenyl)methyl)-1H-indazol-5-ylamino)-5-methylpyrrolo(2,1-f)(1,2,4)triazin-6-yl)carbamic acid 3-morpholinylmethyl ester results in decreased cellular metabolic process, in Jurkat Cells (PMID 39418845)
